XPO7
Organism: Homo sapiens
Identifier: Q9UIA9
Protein name: Exportin-7

Regulation collected from pathway and interaction resources:
- MAPK9 (Mitogen-activated protein kinase 9) acts on XPO7 [HPRD, PhosphoPoint, SPIKE; PMID 16169070]
- FOXP3 (Forkhead box protein P3) regulates transcription of XPO7 [HTRIdb; PMID 20554955]
- Binding partners, no direction known: DDX19B [HPRD, SPIKE; PMID 16169070]; NUP153 [HPRD, SPIKE; PMID 11024021, 17145710]; RAN [HINT, HuRI, SPIKE; PMID 11024021, 17145710]

Intercellular roles and location: intracellular